RGCC
Type: protein
Organism: Homo sapiens
Identifier: Q9H4X1
Protein name: Regulator of cell cycle RGCC

Curated causal relations that act on it:
CyclinB/CDK1 (complex: CDK1, CCNB1) up-regulates the activity of RGCC by phosphorylation at Thr111 (ALLSATVtPQKAKLG).
  Evidence (PMID 11687586; Homo sapiens, aortic smooth muscle): RGC-32 was physically associated with cyclin-dependent kinase p34CDC2 and increased the kinase activity in vivo and in vitro. In addition, RGC-32 was phosphorylated by p34CDC2-cyclin B1 in vitro. Mutation of RGC-32 protein at Thr-91 prevented the p34CDC2-mediated phosphorylation and resulted in loss of p34CDC2 kinase enhancing activity.